MNXR130896: xanthine oxidase

Reaction: inosine + O2 + H2O = 8-Hydroxyinosine + H2O2
Not balanced or not checked.
EC numbers: 1.17.3.2 (xanthine oxidase)

The same reaction in each source database:
- SABIO-RK 11899: H2O + O2 + Inosine = H2O2 + 8-Hydroxyinosine
